# YeiE regulon

Organism: Escherichia coli K-12 MG1655
Source: RegulonDB 14.5
Regulator type: transcription factor
Targets: 15 genes (4 activated, 11 repressed, 0 both)
Site symmetry: inverted-repeat

Regulated transcription units and genes:
- dcuC: dcuC, anaerobic C4-dicarboxylate transporter DcuC
    repressor; weak evidence (high-throughput chip-exo evidence; high-throughput rna-seq evidence). PMID 30137486
- infA: infA, translation initiation factor IF-1
    repressor; weak evidence (high-throughput chip-exo evidence; high-throughput rna-seq evidence). PMID 30137486
- pflB: pflB, pyruvate formate-lyase
    repressor; weak evidence (high-throughput chip-exo evidence; high-throughput rna-seq evidence). PMID 30137486
- ssuA: ssuA, aliphatic sulfonate ABC transporter periplasmic binding protein
    repressor; weak evidence (high-throughput chip-exo evidence; high-throughput rna-seq evidence). PMID 30137486
- putA: putA, fused DNA-binding transcriptional repressor / proline dehydrogenase / 1-pyrroline-5-carboxylate dehydrogenase PutA
    repressor; weak evidence (high-throughput chip-exo evidence; high-throughput rna-seq evidence). PMID 30137486
- uspF: uspF, universal stress protein F
    activator; weak evidence (high-throughput chip-exo evidence; high-throughput rna-seq evidence). PMID 30137486
- ydcT: ydcT, putative ABC transporter ATP-binding protein YdcT
    repressor; weak evidence (high-throughput chip-exo evidence; high-throughput rna-seq evidence). PMID 30137486
- sodC: sodC, superoxide dismutase (Cu-Zn)
    activator; weak evidence (high-throughput chip-exo evidence; high-throughput rna-seq evidence). PMID 30137486
- yoaC: yoaC, DUF1889 domain-containing protein YoaC
    activator; weak evidence (high-throughput chip-exo evidence; high-throughput rna-seq evidence). PMID 30137486
- ftp: ftp, FAD:protein FMN transferase
    repressor; weak evidence (high-throughput chip-exo evidence; high-throughput rna-seq evidence). PMID 30137486
- cysJ: cysJ, sulfite reductase, flavoprotein subunit
    repressor; weak evidence (high-throughput chip-exo evidence; high-throughput rna-seq evidence). PMID 30137486
- argO: argO, L-arginine exporter
    repressor; weak evidence (high-throughput chip-exo evidence; high-throughput rna-seq evidence). PMID 30137486
- gltF: gltF, periplasmic protein GltF
    activator; weak evidence (high-throughput chip-exo evidence; high-throughput rna-seq evidence). PMID 30137486
- mdtF: mdtF, multidrug efflux pump RND permease MdtF
    repressor; weak evidence (high-throughput chip-exo evidence; high-throughput rna-seq evidence). PMID 30137486
- yibQ: yibQ, divergent polysaccharide deacetylase domain-containing protein YibQ
    repressor; weak evidence (high-throughput chip-exo evidence; high-throughput rna-seq evidence). PMID 30137486

Encoded by: yeiE
Also called: YeiE
Active forms: YeiE
